Organism: Halobacterium salinarum (strain ATCC 29341 / DSM 671 / R1)

Sub-pathway: 1,4-dihydroxy-2-naphthoate from chorismate
Step 2 of 7: 2-succinyl-5-enolpyruvyl-6-hydroxy-3-cyclohexene-1-carboxylate synthase, gene menD (OE_2563R), UniProt B0R4U1, EC 2.2.1.9
  isochorismate + 2-oxoglutarate + H(+) = 5-enolpyruvoyl-6-hydroxy-2-succinyl-cyclohex-3-ene-1-carboxylate + CO2 [RHEA:25593]
  Cofactors: Mg(2+), Mn(2+), thiamine diphosphate
  Function: Catalyzes the thiamine diphosphate-dependent decarboxylation of 2-oxoglutarate and the subsequent addition of the resulting succinic semialdehyde-thiamine pyrophosphate anion to isochorismate to yield 2-succinyl-5-enolpyruvyl-6-hydroxy-3-cyclohexene-1-carboxylate (SEPHCHC).
  Evidence for the pathway: by sequence model

Pathway: 1,4-dihydroxy-2-naphthoate biosynthesis (quinol/quinone metabolism) in Halobacterium salinarum (strain ATCC 29341 / DSM 671 / R1).
